Dync1li1: innate immunity interactions
Curated in InnateDB. Organism: Mus musculus.

- Complex of 291 interactors (physical association; G3bp1 rna, Mug1 rna, Sepsecs rna, Kif24 rna, Rtn3 rna, Tmem210 rna, Bpifb5 rna, Bcas1 rna, Mamld1 rna, 4933411K16Rik rna, Mfge8 rna, Tead3 rna, Cope rna, P4htm rna, Dnttip1 rna, Rab11fip2 rna, Dnajc10 rna, Src rna, Fbxo28 rna, Fstl4 rna, Mrpl15 rna, Zc3h10 rna, Mob3b rna, Mt4 rna, Bdkrb1 rna, Hmox1 rna, 6030452D12Rik rna, Ubr3 rna, Ikbke rna, Ctnna1 rna, Dcaf7 rna, Kndc1 rna, Camk1g rna, Dcaf5 rna, Hira rna, Ranbp2 rna, Kpnb1 rna, Mink1 rna, BC025446 rna, 1700019G17Rik rna, Ddx17 rna, Taar9 rna, Pgf rna, Mapk8ip2 rna, Rps2 rna, Slc25a4 rna, Chid1 rna, Slc25a1 rna, Pycrl rna, Tmprss3 rna, Gm6460 rna, Draxin rna, Tnxb rna, Fus rna, Rangap1 rna, Stk17b rna, Gtpbp6 rna, Fgfr4 rna, Miox rna, 2310061C15Rik rna, Tnrc6c rna, Nlrc5 rna, Epn1 rna, Dlst rna, Neu1 rna, Asb13 rna, Rere rna, Luc7l2 rna, Srsf1 rna, Ccnc rna, Ebf4 rna, Chd4 rna, Mknk2 rna, Hadh rna, Scarf2 rna, 2310036O22Rik rna, Acsf2 rna, Cxcr4 rna, Ddi2 rna, Mtch2 rna, Zfp692 rna, Ifngr2 rna, March6 rna, Rundc3a rna, Snhg3 rna, Kpna2 rna, Sox15 rna, BC005537 rna, Hdac10 rna, Pcsk7 rna, Npm3 rna, Pfkl rna, Gabarap rna, Serpina10 rna, Ddx51 rna, Sdk2 rna, Csnk1g2 rna, Pi4ka rna, Rnf115 rna, Sumo3 rna, Gnpat rna, Masp2 rna, Tbrg4 rna, Vamp2 rna, Sdf2l1 rna, Alg9 rna, Cth rna, Parvg rna, Tssk5 rna, Sh3rf1 rna, Zranb2 rna, Sec24c rna, Recql5 rna, Psmd6 rna, Parl rna, Rsl24d1 rna, Rnf5 rna, Mdn1 rna, Rab4b rna, Rexo1 rna, Thumpd3 rna, Atp13a2 rna, Pou2af1 rna, Timm23 rna, Chd3 rna, Tmbim6 rna, Ifrd2 rna, Srsf5 rna, Gnas rna, Smg5 rna, Hnrnpab rna, Mal rna, Pex19 rna, Srpr rna, Rnf4 rna, Olfr1163 rna, Traf2 rna, Bap1 rna, Aspa rna, Shisa5 rna, Acaca rna, Ddx50 rna, Olfr684 rna, Rbx1 rna, Coq6 rna, Dtnb rna, Eif4g1 rna, Morc2a rna, Opn5 rna, Anapc2 rna, Lrrc33 rna, Rabggtb rna, Pdia6 rna, Tcf3 rna, Glt8d1 rna, Wdr61 rna, Inhbb rna, Adnp2 rna, Ilf3 rna, Ubp1 rna, Ranbp3 rna, R3hdm1 rna, Mcm7 rna, Xrn2 rna, Hiat1 rna, Mcm4 rna, Pa2g4 rna, P2rx4 rna, Dand5 rna, Slc29a1 rna, Elovl1 rna, Ccna2 rna, Rbm38 rna, Dtymk rna, Appbp2 rna, ORF61 rna, Mef2d rna, Mkrn1 rna, Tkt rna, Ddx49 rna, Dgkz rna, Amy1 rna, Nat10 rna, Ankzf1 rna, Cabin1 rna, Ptp4a2 rna, Lactb2 rna, Pml rna, Imp3 rna, Polr2d rna, Bst2 rna, Emd rna, 2010204K13Rik rna, D4Wsu53e rna, Lrrc71 rna, Rcl1 rna, Arhgap23 rna, Ahcy rna, Bhlhe40 rna, Cyb5r1 rna, Bag3 rna, Ivns1abp rna, Lphn1 rna, Ak2 rna, Spcs3 rna, Tug1 rna, Nedd8 rna, B4galt1 rna, Pitpnm2 rna, 2410001C21Rik rna, Actc1 rna, Rasal1 rna, Rnf123 rna, TDPOZ1 rna, 1300001I01Rik rna, Xrcc6bp1 rna, Rer1 rna, Cyb5b rna, Pcnp rna, Stmn1 rna, Nup62 rna, Gna11 rna, Ncapd2 rna, Dpp7 rna, Vipas39 rna, Arfgap1 rna, Cd72 rna, Mll2 rna, Klhdc2 rna, Mll3 rna, Rmnd1 rna, 2810008D09Rik rna, Wdr77 rna, Slc35c2 rna, Tlk2 rna, Pdcd6 rna, Irf3 rna, Rgl2 rna, Rrnad1 rna, Clk1 rna, BC005624 rna, Zcchc17 rna, Fermt3 rna, Dync1li1 rna, Ing4 rna, Ace rna, Mettl22 rna, Tef rna, Dnaja3 rna, Pafah1b3 rna, Pdcd11 rna, Atp2a1 rna, Sall1 rna, Ctsa rna, Atg4d rna, Rbm6 rna, Slc25a12 rna, Psmb7 rna, Dctn2 rna, Ino80 rna, Chtop rna, Fbxl3 rna, Bmi1 rna, Csnk1d rna, Arl1 rna, Clcn4-2 rna, Tuba3a rna, Oxct1 rna, Trim25 rna, Tbc1d23 rna, Pnp rna, Mbtd1 rna, Trim11 rna, Akt3 rna, Kif1c rna, Prpsap1 rna, Smap2 rna, Larp1 rna, Olfr456 rna, Supt4h1 rna, Spata2 rna, Uhrf1bp1l rna, Sae1 rna). rna immunoprecipitation, B cell, spleen, PMID 23553835